Kcne2 (potassium voltage-gated channel subfamily E regulatory subunit 2)
Rattus norvegicus, PhosphoSitePlus regulatory sites

Protein type: Membrane protein, integral
UniProt: P63161

Modified sites with a known effect (1):
- S98 phosphorylation: DWQQKYRsQILHLED | domain ISK_Channel | function: protein degradation | note: causes degradation of hERG and reduces its current amplitude and its surface localization | PMID 22180649
